Caption: Proposed DKK-1 function as a multifunctional immunomodulator in the tumor microenvironment. Tumor cells secret DKK1 to escape NK cell-mediated anti-tumor immunity by reducing NKG2D ligands such as ULBP. DKK1 expands MDSCs by decreasing the canonical Wnt pathway signaling in the TME. DKK1 inhibits Th1 cytokine production from CD4 T cells and promotes Th2 cytokine production that may promote tumorigenesis. DKK1 modulates organotrophic metastasis by differential regulation of Wnt signaling in two different locations. It has been proposed that platelets may secrete DKK1 as well. DKK-1 may induce tumor cell proliferation via unconventional receptors such as CKAP4.
Paper: Dickkopf1: An immunomodulatory ligand and Wnt antagonist in pathological inflammation. Wook-Jin Chae, et al. Differentiation. ;108:33-39. PMC6982462, F2
Pathway figure: Proposed DKK-1 function as a multifunctional immunomodulator in the tumor microenvironment
